MNXR130906: chymase

Reaction: angiotensin I + H2O = angiotensin II + L-phenylalanyl-L-leucine
Not balanced or not checked.
Compounds:
- angiotensin I (MNXM10710; chebi:147350), C62H89N17O14, charge 0, SMILES CC[C@H](C)[C@H](NC(=O)[C@H](CC1=CC=C(O)C=C1)NC(=O)[C@@H](NC(=O)[C@H](CCCNC(N)=[NH2+])NC(=O)[C@@H]([NH3+])CC(=O)[O-])C(C)C)C(=O)N[C@@H](CC1=CN=CN1)C(=O)N1CCC[C@H]1C(=O)N[C@@H](CC1=CC=CC=C1)C(=O)N[C@@H](CC1=CNC=N1)C(=O)N[C@@H](CC(C)C)C(=O)[O-]
- H2O (WATER; mnx:WATER), H2O, charge 0, SMILES [H]O[H]
- angiotensin II (MNXM3036; chebi:58506), C50H71N13O12, charge 0, SMILES CC[C@H](C)[C@H](NC(=O)[C@H](CC1=CC=C(O)C=C1)NC(=O)[C@@H](NC(=O)[C@H](CCCNC(N)=[NH2+])NC(=O)[C@@H]([NH3+])CC(=O)[O-])C(C)C)C(=O)N[C@@H](CC1=CN=CN1)C(=O)N1CCC[C@H]1C(=O)N[C@@H](CC1=CC=CC=C1)C(=O)[O-]
- L-phenylalanyl-L-leucine (MNXM730738; chebi:190710), C15H22N2O3, charge 0, SMILES CC(C)C[C@H](NC(=O)[C@@H]([NH3+])CC1=CC=CC=C1)C(=O)[O-]
EC numbers: 3.4.21.39 (chymase)

The same reaction in each source database:
- SABIO-RK 11911: H2O + Angiotensin I = Angiotensin II + Phe-Leu
